Organism: Homo sapiens

Regulation collected from pathway and interaction resources:
- AR (Androgen receptor) regulates transcription of [this gene product] [HTRIdb; PMID 20610535]

Intercellular roles and location: intracellular

Target: GPATCH11
Identifier: Q8N954
Protein name: G patch domain-containing protein 11